METTL8 (methyltransferase like 8)
Signalling relations curated in SPIKE. Organism: Homo sapiens.

Upstream: MYC activates (+) METTL8 by transcription regulation. MYC putative target genes [Zeller 2006, PMID 17093053]
Upstream: ATM regulates (effect not stated) METTL8 by phosphorylation [Matsuoka 2007, PMID 17525332]